A KEGG ortholog group

Reactions catalysed
S-Adenosyl-L-methionine <=> 1-Aminocyclopropane-1-carboxylate + 5'-Methylthioadenosine (R00179)

Pathways
Cysteine and methionine metabolism (map00270)
Metabolic pathways (map01100)
Biosynthesis of secondary metabolites (map01110)

Modules
Ethylene biosynthesis, methionine => ethylene (M00368)

Functional classification
KEGG Orthology (KO) > Brite Hierarchies > Protein families: metabolism > Amino acid related enzymes
Enzymes > 4. Lyases > 4.4  Carbon-sulfur lyases > 4.4.1  Carbon-sulfur lyases (only sub-subclass identified to date) > 4.4.1.14  this ortholog
Amino acid related enzymes > Aminotransferase (transaminase) > Class I

This ortholog is 1-aminocyclopropane-1-carboxylate synthase.
KEGG ortholog K01762
Symbol: ACS
EC: 4.4.1.14

Genes in model organisms
Arabidopsis thaliana (thale cress): ACS4, ACS9, ACS11, ACS7, ACS8, ACS5
Oryza sativa japonica (Japanese rice): 107275635, 107275928, ACC5, ACS1

Cross-references
GO: 0016847

References
Yamagami T et al. Biochemical diversity among the 1-amino-cyclopropane-1-carboxylate synthase isozymes encoded by the Arabidopsis gene family. J Biol Chem 278:49102-12 (2003) doi:10.1074/jbc.M308297200
